Reaction: Spermidine + S-Adenosylmethioninamine <-> 5'-Deoxy-5'-(methylthio)adenosine + Spermine (SABIO-RK)

Homo sapiens: spermine synthase (EC 2.5.1.22), SMS (P52788). Source: Purification and partial characterization of human polyamine synthases (PMID 2730590).
  - S-Adenosylmethioninamine + Spermidine => 5'-Deoxy-5'-(methylthio)adenosine + Spermine; tissue placenta; rate law Michaelis-Menten; pH 7.4, 37 °C; Km(Spermidine) 0.0002 M, concentration(Spermidine) 0 to 0.001 M
  - Spermidine + S-Adenosylmethioninamine => 5'-Deoxy-5'-(methylthio)adenosine + Spermine; tissue placenta; rate law Michaelis-Menten; pH 7.4, 37 °C; concentration(S-Adenosylmethioninamine) 0 to 1e-05 M, Km(S-Adenosylmethioninamine) 1e-06 M
Mammalia: spermine synthase (EC 2.5.1.22). Source: Mathematical modeling of polyamine metabolism in mammals (PMID 16709566).
  - Spermidine + S-Adenosylmethioninamine => Spermine + 5'-Deoxy-5'-(methylthio)adenosine; Km(Spermidine) 6e-05 M, Ki(S-Adenosylmethioninamine) 6e-08 M, volume 1 l, Ki(Spermine) 2.5e-05 M, Vmax 5.383e-08 M s^-1, concentration(S-Adenosylmethioninamine) 1e-08 M, concentration(Spermidine) 1e-08 M, concentration(Spermine) 1e-08 M, Km(S-Adenosylmethioninamine) 1e-07 M
Thermus thermophilus: thermospermine synthase (EC 2.5.1.79), speE (Q5SK28). Source: Crystal structures and enzymatic properties of a triamine/agmatine aminopropyltransferase from Thermus thermophilus (PMID 21458463).
  - S-Adenosylmethioninamine + Spermidine => 5'-Deoxy-5'-(methylthio)adenosine + Spermine; recombinant; pH 9, 37 °C; kcat 0.65 s^-1, concentration(unknown compound) 0.0001 mg/ml, concentration(Spermidine) 5e-07 to 2e-06 M, Km(Spermidine) 1.73e-06 M, concentration(S-Adenosylmethioninamine) 3.8e-05 M, kcat/Km(Spermidine) 3.8e+05 M^-1 s^-1
  - Spermidine + S-Adenosylmethioninamine => Spermine + 5'-Deoxy-5'-(methylthio)adenosine; recombinant; pH 9, 37 °C; concentration(S-Adenosylmethioninamine) 1.2e-06 to 4.8e-06 M, concentration(unknown compound) 5e-05 mg/ml, kcat/Km(S-Adenosylmethioninamine) 4.5e+05 M^-1 s^-1, kcat 0.73 s^-1, concentration(Spermidine) 0.001 M, Km(S-Adenosylmethioninamine) 1.64e-06 M